γ-glutamyl cycle

Organism: Arabidopsis thaliana
Source: AraCyc 15.0

Identifier: PWY-4041
Synonyms: glutathione metabolism
Pathway class: Reductant Biosynthesis
Sub-pathways: glutathione biosynthesis
Linked pathways: glutathione -> glutathione-peroxide redox reactions -> glutathione biosynthesis
Evidence: experimental
References: PMID 5274454, 2575355, 17316175, 9601076, 7445678, 16660609, 11302195, 1112810, 7937837, 8612643, 8914526, 15302873

Summary:
General background: Glutathione plays many important roles in plants. It helps maintain redox homeostasis, protects against photosynthetically-generated hydrogen peroxide, aids in the sequestration of xenobiotics and heavy metals, participates in cell cycle regulation, and contributes to the amino acid pools [PMID 18768907]. There is evidence that plants and animals share many similar enzymes involved in glutathione metabolism, however, they appear to employ these enzymes differently [PMID 18768907].

About the pathway: In this well-studied pathway, originally identified in animals, the γ-glutamyl cycle is regarded as a glutathione-dependent amino acid transport system across membranes into cells such as L-cysteine, L-methionine, and L-glutamine [PMID 5274454]. Others have considered the cycle as a producer of extracellular signals, i.e. gamma-glutamyl amino acids, that are converted, for example to 5-oxoproline, which activates uptake and/or metabolism of amino acids [PMID 2575355]. In either case it has been demonstrated that the γ-glutamyl cycle links the intracellular glutathione biosynthesis and the consumption of glutathione, which represents the major thiol and reductant in eukaryotic organisms. 

The first step in the cycle comprises the formation of γ-glutamyl amino acids by cleaving the γ-peptide bond between glutamate and cysteine. Three. γ-glutamyltransferase (GGT - syn. γ-glutamyl transpeptidase, EC 2.3.2.2) have been identified and characterized in Arabidopsis thaliana (GGT1, GGT2, and GGT4). GGT1 and GGT2 localize to the apoplast whereas GGT4 can be found in the vacuole [PMID 17316176, 17316175, 17561001]. Phenotypic analysis of ggt mutants indicates that these enzymes have little effect on the level of 5OP. Therefore, the pathway depicted in this diagram is only likely to make a minimal contribution to glutathione metabolism within Arabidopsis plants. 

Many of the later steps of the pathway are conserved between the γ-glutamyl cycle (plant pathway) variant and this pathway.

First, a γ-glutamylcyclotransferase (GGC) and 5-oxoprolinase (5OPase) produce 5-oxoproline and L-glutamate, respectively. The 5OPase has been identified in Arabidopsis [PMID 18768907] and GGC activity has also been measured, even though this activity has not been linked to a single locus [PMID 18768907]. Similar experiments from other plants also confirm the presence of these enzymatic activities [PMID 9601076] [PMID 7445678] [PMID 16660609] [PMID 11302195]. The final steps to close the cycle are carried out by glutamate-cysteine ligase and glutathione-synthase. The formation of the amide linkage between cysteine and glutamate is catalyzed by the glutamate-cysteine ligase; the reaction has been regarded as rate-limiting step in the formation of glutathione and was characterized in Arabidopsis thaliana [PMID 1112810] [PMID 7937837]. Glutathione synthetase is a physiological dimer and catalyzes the ATP-dependent conversion of L-γ-glutamylcysteine to glutathione. The enzyme has been found and characterized in Arabidopsis confirming its molecular function by recombinant expressed protein and functional complementation of glutathione synthase deficient heterologous organisms [PMID 8612643] [PMID 8914526] [PMID 15302873].

Reactions in order:
1. L-cysteinyl-glycine + H2O => L-cysteine + glycine (EC 3.4.13.18; RXN-6622)
   no enzyme is linked to this step in the database
   follows step 5
2. 5-oxo-L-proline + 2 H2O + ATP => H+ + L-glutamate + phosphate + ADP (EC 3.5.2.9; 5-OXOPROLINASE-ATP-HYDROLYSING-RXN)
   enzyme: 5-oxoprolinase, encoded by AT5G37830.1; evidence: experimental, PMID 18768907
   follows step 6
[glutathione biosynthesis]
3. L-cysteine + L-glutamate + ATP => H+ + γ-L-glutamyl-L-cysteine + phosphate + ADP (EC 6.3.2.2; GLUTCYSLIG-RXN)
   enzyme: glutamate-cysteine ligase, encoded by AT4G23100.1; activated by cystamine; inhibited by buthionine sulfoximine, glutathione (noncompetitive); Km L-glutamate 9100 µM, L-cysteine 1600 µM, ATP 2700 µM; located in chloroplast, chloroplast stroma; evidence: experimental, PMID 7937837, 1112810, 15180996, 9807829
4. glycine + γ-L-glutamyl-L-cysteine + ATP => H+ + glutathione + phosphate + ADP (EC 6.3.2.3; GLUTATHIONE-SYN-RXN)
   enzyme: glutathione synthetase, encoded by AT5G27380.1; inhibited by phosphate (noncompetitive), ADP (noncompetitive), glutathione (noncompetitive); Km ATP 57 µM, γ-L-glutamyl-L-cysteine 39 µM, glycine 1510 µM; located in cytosol, chloroplast; evidence: experimental, PMID 8612643, 8914526, 15302873, 8521973
5. glutathione + a proteinogenic amino acid => L-cysteinyl-glycine + an α-(γ-L-glutamyl)-L-amino acid (EC 2.3.2.2; RXN-6601)
   enzyme: γ-glutamyltransferase, encoded by AT4G39640.1, AT4G39650.1; evidence: experimental, PMID 17316175
   enzyme: γ-glutamyltransferase, encoded by AT4G29210.1; located in vacuole; evidence: experimental, PMID 17316176
6. an α-(γ-L-glutamyl)-L-amino acid => an L-amino acid + 5-oxo-L-proline (EC 2.3.2.4; GAMMA-GLUTAMYLCYCLOTRANSFERASE-RXN)
   enzyme: γ-glutamylcyclotransferase, encoded by AT3G02910.1, AT5G46720.1; evidence: computational

Genes (8): OXP1, GSH1, GSH2, GGT1, GGT4, GGT2, AT3G02910, AT5G46720
